Koduru2022 - Lactobacillus plantarum ATCC8014 (BioModels MODEL2210190006): Glutathione metabolism
Organism: Lactiplantibacillus plantarum
5 reactions and 7 genes.

reaction | equation | compartment | EC | gene rule | PMID
AMPTASECG: alanyl aminopeptidase (cys-gly) | Cys-Gly + H2O → L-Cysteine + Glycine | cytoplasm | 3.4.11.2 | - | -
GTHS: glutathione synthetase | ATP + gamma-L-Glutamyl-L-cysteine + Glycine → ADP + Reduced glutathione + H+ + Phosphate | cytoplasm | 6.3.2.3 | COBRAProtein806 [CS400_RS10205] | -
GTHP: glutathione peroxidase | 2 Reduced glutathione + Hydrogen peroxide → Oxidized glutathione + 2 H2O | cytoplasm | 1.11.1.9 | COBRAProtein363 [CS400_RS01025] | -
GTHRD: glutathione-disulfide reductase | 2 Reduced glutathione + NADP+ ⇌ Oxidized glutathione + H+ + NADPH | cytoplasm | 1.8.1.7 | COBRAProtein364 [CS400_RS01660] or COBRAProtein367 [CS400_RS13700] or COBRAProtein365 [CS400_RS05480] or COBRAProtein366 [CS400_RS07960] | -
AMPTASEPG: aminopeptidase (pro-gly) | H2O + L-Prolinylglycine → Glycine + L-Proline | cytoplasm | 3.4.11.2 | COBRAProtein774 [CS400_RS04020] | -

Genes: COBRAProtein363, COBRAProtein364, COBRAProtein367, COBRAProtein365, COBRAProtein366, COBRAProtein774, COBRAProtein806